Relations of Homo sapiens MRLN in Comparative Toxicogenomics Database, through Pathway Commons

MRLN is affected by Aflatoxin B2 alpha [PMID 30157460]; benzo[e]pyrene [PMID 30157460]; cadmium atom [PMID 35301059]; methapyrilene [PMID 30157460].